NADH-quinone oxidoreductase subunit N (nuoN, PA2649); also called NADH dehydrogenase I subunit N, NDH-1 subunit N, NUO14

Organism: Pseudomonas aeruginosa PAO1
Location: Cell inner membrane; Multi-pass membrane protein
General function: Involved in NADH dehydrogenase (ubiquinone) activity
Specific function: NDH-1 shuttles electrons from NADH, via FMN and iron- sulfur (Fe-S) centers, to quinones in the respiratory chain. The immediate electron acceptor for the enzyme in this species is believed to be ubiquinone. Couples the redox reaction to proton translocation (for every two electrons transferred, four hydrogen ions are translocated across the cytoplasmic membrane), and thus conserves the redox energy in a proton gradient

Reactions
Ubiquinol-8 + Acceptor <=> Ubiquinone-1 + Reduced acceptor
"a menaquinone" + 4 Hydrogen ion + NADH => "a menaquinol" + NAD
4 Hydrogen ion + NADH + "a menaquinone" => NAD + "a menaquinol"
NADH + Hydrogen ion + ETR-Quinones => NAD+ + ETR-Quinols

Metabolites
2-Demethylmenaquinol 8; 2-Demethylmenaquinone 8; Hydrogen ion; Hydroquinone; Menaquinol 8; NAD; NADH; Quinone; Ubiquinol-1; Ubiquinol-8; Ubiquinone-1; Ubiquinone-8

Gene Ontology
Function: catalytic activity; NADH dehydrogenase (quinone) activity; NADH dehydrogenase (ubiquinone) activity; NADH dehydrogenase activity; oxidoreductase activity; oxidoreductase activity, acting on NADH or NADPH
Process: ATP synthesis coupled electron transport; cellular metabolic process; electron transport chain; generation of precursor metabolites and energy; metabolic process; oxidation reduction; respiratory electron transport chain